Albuterol
organism not stated, Comparative Toxicogenomics Database, MeSH D000420

Albuterol results in decreased expression of protein:
- IL2 (PMID 11897990)

Albuterol results in decreased susceptibility to protein:
- OXT (PMID 8680739)

Interactions in context:
- Albuterol binds to and results in increased activity of ADRB2 protein (PMID 16908771, 19462961, 212150)
- [Albuterol co-treated with Albuterol] results in increased expression of IL13 protein (PMID 11897990)
- Albuterol inhibits the reaction [Albuterol results in decreased expression of IL2 protein] (PMID 11897990)

Effects on cell and tissue processes:
- Albuterol inhibits the reaction [Albuterol results in decreased cell population proliferation], in T-Lymphocytes, Cell Line (PMID 11897990)
- Albuterol results in decreased cell population proliferation, in T-Lymphocytes, Cell Line (PMID 11897990)
- Propranolol inhibits the reaction [Albuterol inhibits the reaction [Albuterol results in decreased cell population proliferation]], in T-Lymphocytes, Cell Line (PMID 11897990)
- Propranolol inhibits the reaction [Albuterol results in decreased cell population proliferation], in T-Lymphocytes, Cell Line (PMID 11897990)
